Type: microRNA
Organism: Homo sapiens

Targets:
[this microRNA] represses the expression of CXCR4 by post transcriptional regulation. PMID 23647548, PMID 26045293, PMID 20023696

Regulator: hsa-miR-146a
Identifier: URS00005E1F00_9606